MNXR201238: reaction in the MetaNetX namespace

Reaction: a (Z)-N-(sulfonatooxy)alkenimidothioate = an alkenyl isothiocyanate + sulfate
Not balanced or not checked.
Compounds:
- a (Z)-N-(sulfonatooxy)alkenimidothioate (MNXM1561014; chebi:183084), C3H3NO4S2*, charge -2, SMILES C=C[*]/C([S-])=N/OS(=O)(=O)[O-]
- an alkenyl isothiocyanate (MNXM1561021; chebi:183102), C3H3NS*, charge 0, SMILES C=C[*]N=C=S
- sulfate (MNXM58; chebi:16189), O4S, charge -2, SMILES O=S(=O)([O-])[O-]

The same reaction in each source database:
- Rhea 69268: a (Z)-N-(sulfonatooxy)alkenimidothioate = an alkenyl isothiocyanate + sulfate
